mir10b-1 (ZFIN:ZDB-MIRNAG-041217-4)
Organism: Danio rerio
Type: Gene Ontology causal activity model

Annotated activities:
- mir10b-1 acts causally upstream of or within miRNA-mediated post-transcriptional gene silencing [PMID 12624257]
- mir10b-1 acts causally upstream of or within sprouting angiogenesis [PMID 26825552]
- mir10b-1 has no recorded molecular function [GO_REF:0000015]
Other statements:
- mir10b-1 has no recorded location [GO_REF:0000015]